MNXR157969: RXN-11409

Reaction: 8-oxo-GTP (MNXM1092026) = GTP (MNXM1103553) + H2O (WATER)
Not balanced or not checked.

The same reaction in each source database:
- BiGG GTP8OXO (RXN-11409): H2O H2O + 8-oxo-GTP = GTP C10H12N5O14P3 + 2 Hydroxide ion HO
